KCNS3: pathway-derived functional interactions
Reactome functional interaction network. Organism: Homo sapiens.

- KCNS3 is acted on by [activation] PRKACA, PRKACB, PRKACG.
- KCNS3 is functionally linked, without direction, to [same complex] KCNAB1, KCNAB2, KCNAB3.